Glycerophospholipid Metabolism in Lactococcus cremoris subsp. cremoris NZ9000
Subsystem of Koduru2022 - Lactococcus lactis subsp. cremoris NZ9000 (BioModels MODEL2210190009), a genome-scale metabolic model of Lactococcus cremoris subsp. cremoris NZ9000. It holds 13 reactions and 11 genes.

1. cyclopropane fatty acid synthase n180 (CFAS)
   cis Octadec 2 enoyl acyl carrier protein + S Adenosyl L methionine => S Adenosyl L homocysteine + cyclopropanoyl octadecanoyl acyl carrier protein + H  (cytoplasm)
   Genes: COBRAProtein131 [LLNZ_RS10785]

2. 1 Acyl glycerol 3 phosphate acyltransferase lactis specific specific (AGAT), EC 2.3.1.51
   0.03 cis Hexadec 2 enoyl acyl carrier protein + 0.44 cis Octadec 2 enoyl acyl carrier protein + 0.005 cis Tetradec 2 enoyl acyl carrier protein + 0.01 1 Acyl sn glycerol 3 phosphate lactis specific + 0.13 cyclopropanoyl octadecanoyl acyl carrier protein + 0.09 Tetradecanoyl acyl carrier protein + 0.01 Octadecanoyl acyl carrier protein + 0.295 Hexadecanoyl acyl carrier protein => acyl carrier protein + 0.01 phosphatidic acid Lactis specific  (cytoplasm)
   Genes: COBRAProtein53 [LLNZ_RS00635]

3. Phosphatidate phosphatase (LLA specific) (PAPA), EC 3.1.3.4
   H2O + 0.01 phosphatidic acid Lactis specific => 0.01 1 2 diacylglycerol lactis specific + Phosphate  (cytoplasm)
   Genes: COBRAProtein560 [LLNZ_RS07635]

4. Diacylglycerol kinase Lactis specific (DAGK), EC 2.7.1.107
   0.01 1 2 diacylglycerol lactis specific + ATP => ADP + H + 0.01 phosphatidic acid Lactis specific  (cytoplasm)
   Genes: COBRAProtein163 [LLNZ_RS07495] or COBRAProtein162 [LLNZ_RS02275] or COBRAProtein164 [LLNZ_RS09585]

5. glycerol 3 phosphate acyltransferase Lactis specific (GAT1), EC 2.3.1.15
   0.03 cis Hexadec 2 enoyl acyl carrier protein + 0.44 cis Octadec 2 enoyl acyl carrier protein + 0.005 cis Tetradec 2 enoyl acyl carrier protein + 0.13 cyclopropanoyl octadecanoyl acyl carrier protein + sn Glycerol 3 phosphate + 0.09 Tetradecanoyl acyl carrier protein + 0.01 Octadecanoyl acyl carrier protein + 0.295 Hexadecanoyl acyl carrier protein => acyl carrier protein + 0.01 1 Acyl sn glycerol 3 phosphate lactis specific  (cytoplasm)
   Genes: COBRAProtein255 [LLNZ_RS00450] or COBRAProtein256 [LLNZ_RS07745]

6. Glycerophosphodiester phosphodiesterase Glycerophosphoethanolamine (GPDDA2), EC 3.1.4.46
   sn Glycero 3 phosphoethanolamine + H2O => Ethanolamine + sn Glycerol 3 phosphate + H  (cytoplasm)
   Genes: COBRAProtein294 [LLNZ_RS11390] or COBRAProtein293 [LLNZ_RS00415]

7. Phosphatidylglycerol synthase lactis specific (PGSA), EC 2.7.8.5
   0.01 CDPdiacylglycerol lactis specific + sn Glycerol 3 phosphate <=> CMP + H + 0.01 Phosphatidylglycerophosphate lactis specific  (cytoplasm)
   Genes: COBRAProtein447 [LLNZ_RS11140]

8. Phosphatidylglycerol synthase LME (LPGSA), EC 2.7.8.5
   CDPmonoacylglycerol lactis specific + sn Glycerol 3 phosphate <=> CMP + H + lpg_LLA  (cytoplasm)
   Genes: COBRAProtein447 [LLNZ_RS11140]

9. Glycerophosphodiester phosphodiesterase Glycerophosphoserine (GPDDA3), EC 3.1.4.46
   Glycerophosphoserine + H2O => sn Glycerol 3 phosphate + H + L_Serine  (cytoplasm)
   Genes: COBRAProtein294 [LLNZ_RS11390] or COBRAProtein293 [LLNZ_RS00415]

10. Glycerophosphodiester phosphodiesterase Glycerophosphoglycerol (GPDDA4), EC 3.1.4.46
   Glycerophosphoglycerol + H2O => sn Glycerol 3 phosphate + Glycerol + H  (cytoplasm)
   Genes: COBRAProtein294 [LLNZ_RS11390] or COBRAProtein293 [LLNZ_RS00415]

11. Glycerophosphodiester phosphodiesterase Glycerophosphoinositol (GPDDA5), EC 3.1.4.46
   sn Glycero 3 phospho 1 inositol + H2O => sn Glycerol 3 phosphate + H + myo_Inositol  (cytoplasm)
   Genes: COBRAProtein294 [LLNZ_RS11390] or COBRAProtein293 [LLNZ_RS00415]

12. lysylphosphatidyl glycerol synthetase (LPGS)
   L Lysine tRNA Lys + 0.01 Phospatidylglycerol Lactis specific => 0.01 1 lysyl phosphatidyl glycerol lactis specific + tRNA Lys  (cytoplasm)

13. cyclopropane fatty acid synthase (c19) (CFAS_190), EC 2.1.1.79
   S Adenosyl L methionine + Cis-octadec-9-enoyl-[acyl-carrier protein] (n-C18 1) => S Adenosyl L homocysteine + H + stercuACP  (cytoplasm)
   Genes: COBRAProtein131 [LLNZ_RS10785]